Pathway figure: Proposed role of PD-L1 on contraction of activated effector T cells
Paper: PD-L1 signaling on human memory CD4+ T cells induces a regulatory phenotype. Giorgia Fanelli, et al. PLoS Biol. 2021 Apr;19(4):e3001199. PMC8101994, F8
Automatic matches of the figure's words to Homo sapiens gene names (unchecked): CD4, APC, CD28, CD80, CD86, MTOR

Caption: (i) Activation: Following TCR/CD28 stimulation of memory T cells, MAPK/ERK pathway and AKT/mTOR/S6 pathway are activated. (ii) Inflammation: Activated T cells migrate to the sites of inflammation where they produce large amount of IFN-γ that induce and sustain PD-L1 expression. (iii) Conversion: PD-L1 ligation on effector T cells induces a reverse signal that reduces ERK phosphorylation and attenuates the AKT/mTOR/S6 pathway leading to the conversion into iTregs by up-regulating FOXP3 and CTLA-4 expression and secretion of IL-10. (iv) Regulation: iTregs exert their regulatory functions on effector cells controlling the inflammation. These transient iTreg cells restrain the magnitude of the immune response bringing back the immune system to homeostasis. Schematic representations were created with Biorender.com. CTLA-4, cytotoxic T-lymphocyte–associated antigen 4; IFN-γ, interferon gamma; IL-10, interleukin 10; iTreg, inducible Treg; MAPK, mitogen-activated protein kinase; PD-L1, PD-1 ligand 1; TCR, T cell receptor.
